# PdxR2 regulon

Organism: Deinococcus deserti VCD115
Source: RegPrecise 3
Regulator type: Transcription factor
Size: 2 genes in 1 operons
Method: comparative genomics reconstruction; positions are relative to the first gene's start codon

Regulated operons:
Operon PF00583-pdxO
  Site: ATTGGTTGGT-(14)-ATTGGATCTT-(4)-ACTGACCAAT at -68 (score 10.7)
  PF00583 (Deide_3p01050): GCN5-related N-acetyltransferase (GNAT) domain
  pdxO (Deide_3p01040): Pyridoxamine 5'-phosphate oxidase-related, FMN-binding

Biological process: Pyridoxine/pyridoxal homeostasis
Effector: Pyridoxal-5-phosphate
Regulator family: GntR/MocR
Regulator locus tag: Deide_3p01060
Regulog: PdxR2 - Deinococcus-Thermus
